Pathway figure: Agmatine as a novel candidate for rapid-onset antidepressant response
Paper: Agmatine as a novel candidate for rapid-onset antidepressant response. Ana Paula Valverde, et al. World J Psychiatry. 2021 Nov 19;11(11):981-996. PMC8613765, F2
Possible Homo sapiens genes, matched automatically to the figure's text: BDNF, BDNF-AS, MTOR, RPTOR, PIK3CA, PIK3CB, PIK3CD, PIK3CG, PIK3R3, PIK3R4, PIK3R5, PIK3R6, PIK3R1, PIK3R2, LYST, AKT1, AKT2, AKT3, NTRK2, RPS6KB1, RPS6KB2, DLG4, GRIA1

Caption: Putative signaling pathways implicated in the rapid-acting antidepressant-like effects of agmatine. A: The antidepressant-like effect elicited by the acute administration of agmatine in the tail suspension test appears to involve inhibition of N-methyl-D-aspartic acid (NMDA) receptors since it enhanced the antidepressant potency of MK-801 (an NMDA receptor antagonist) by up to 100-fold[60]. Moreover, agmatine's antidepressant-like effect in the tail suspension test is dependent on the activation of alpha-amino-3-hydroxy-methyl-5-4-isoxazole propionic acid (AMPA) and tropomyosin receptor kinase B (TrkB) receptors since the administration of 6,7-dinitroquinoxaline-2,3-dione (DNQX; an AMPA receptor antagonist) or K-252a (a TrkB receptor antagonist) completely abolished its antidepressant-like response. The antibody anti-brain-derived neurotrophic factor (BDNF) also abolished the antidepressant-like effect elicited by agmatine in the tail suspension test[]. Of note, the antidepressant-like effect of agmatine is also dependent on phosphatidylinositol 3-kinase (PI3K)/protein kinase B (Akt)/ glycogen synthase kinase-3β/mechanistic target of rapamycin (mTOR) signaling. In particular, the administration of LY294002 (a PI3K inhibitor) or rapamycin (a selective mTOR inhibitor) completely abrogated the behavioral responses of agmatine in the tail suspension test. The combined treatment with a sub-effective dose of agmatine and lithium chloride (10 mg/kg, po; a non-selective GSK-3β inhibitor) or AR-A014418 (a selective GSK-3β inhibitor) produced an antidepressant-like effect in the tail suspension test[]. Importantly, these behavioral responses were accompanied by an increase in the BDNF, glutamate AMPA receptor subunit 1 and postsynaptic density protein-95 kDa immunocontent in the prefrontal cortex of the mice[]; B: Reinforcing the notion that ketamine and agmatine share common behavioral responses and molecular targets, the ability of agmatine to potentiate the antidepressant and synaptic actions of ketamine was also demonstrated[]. In particular, the combined administration of subthreshold doses of agmatine and ketamine produced a fast (starting in 1 h) and sustained (lasting up to 7 d) antidepressant-like effect in the tail suspension test. These behavioral responses were associated with stimulation of the Akt/70-kDa ribosomal protein S6 kinase signaling pathway and increased synaptic protein synthesis in the prefrontal cortex in a time-dependent manner. More importantly, the combined administration of sub-effective doses of agmatine and ketamine raised the dendritic arbor and spine densities and effectively remodeled the dendritic spinal architecture in the prefrontal cortex[]. NMDA: N-methyl-D-aspartic acid; AMPA: Alpha-amino-3-hydroxy-methyl-5-4-isoxazole propionic acid; BDNF: Brain-derived neurotrophic factor; VDCC: Voltage-dependent calcium channels; PI3K: Phosphatidylinositol 3-kinase; Akt: Protein kinase B; TrkB: Tropomyosin receptor kinase B; GluA1: Glutamate AMPA receptor subunit 1; mTORC1: mechanistic target of rapamycin complex 1; PSD-95: postsynaptic density protein-95 kDa; GSK-3β: Glycogen synthase kinase-3β.
